Relations of Homo sapiens SNORA59A in Comparative Toxicogenomics Database, through Pathway Commons

SNORA59A is affected by aflatoxin B1 [PMID 27153756]; benzo[a]pyrene [PMID 27901495]; doxorubicin [PMID 29803840]; lead(0) [PMID 37386098]; valproic acid [PMID 29154799].